Pathway figure: A proposed model of programmed cell death in mod1
Paper: Deficient plastidic fatty acid synthesis triggers cell death by modulating mitochondrial reactive oxygen species. Jian Wu, et al. Cell Res. 2015 May;25(5):621-633. PMC4423084, F7
Candidate Mus musculus genes, from OCR of the figure and alias matching: ci, C2, H20, Ndufs4

Caption: A proposed model of programmed cell death in mod1. A proposed signalling pathway, showing the initiation and suppression of the mod1 cell death. A deficiency in the fatty acid biosynthesis in chloroplasts leads to the generation of an unidentified signal, which induces the formation of ROS through the mitochondrial ETC to initiate the PCD process in mod1 plants. Mutations (som3, som42, bir6-2, nMat1-1, and ndufs4-1) or chemicals that affect the electron transfer along the ETC to form ROS can suppress the phenotypes of mod1 mutant plants, suggesting that the ROS generated in mitochondria through ETC, plays an essential role in triggering plant PCD. SOM3 and NDUFS4 are nuclear-encoded subunits of complex I, while NAD1, NAD2, NAD4, and NAD7 are mitochondria-encoded subunits of complex I. The nMAT1 protein is a nuclear maturase that affects NAD1, NAD2 and NAD4 splicing. SOM42 and BIR6 are PPR proteins that affect the splicing of NAD7. CSD, Arabidopsis cytosolic Cu/Zn SOD.
